A logical model


Species
- PTEN: levels 0-1. PTEN = phosphatase and tensin homolog  VARIABLE: PTEN protein expression level  p53 induces transcription of the PTEN gene and elevates cellular levels of the PTEN protein, which in turn inhibits activation of Akt. PMID:12217521
- AKT: levels 0-1. AKT1 = v-akt murine thymoma viral oncogene homolog 1 AKT2 = v-akt murine thymoma viral oncogene homolog 2 AKT3 = v-akt murine thymoma viral oncogene homolog 3  VARIABLE: AKT (any isoform) phosphorylation level  Grb2 recruits the docking protein Gab1, which is tyrosine phosphorylated by FGFR, leading to recruitment and activation of the PI3K-Akt cell survival pathway. EGF stimulates a cell survival pathway mediated by phosphoinositide 3-kinase (PI3K) and the protein kinase Akt by an indirect mechanism in which tyrosine phosphorylation of the docking protein Gab1 or ErbB3 by EGFR leads to recrui
- PDK1: levels 0-1. PDK1 = pyruvate dehydrogenase kinase, isozyme 1  VARIABLE: PDK1 activation level  PDK1 is a PI3K target, leading to activation of p70 and subsequent cell growth. Signaling proteins with pleckstrin-homology (PH) domains accumulate at sites of PI3K activation by directly binding to PI(3,4,5)P3. Of particular interest are the protein serine-threonine kinases Akt and phosphoinositide-dependent kinase 1 (PDK1). Association with PI(3,4,5)P3 at the membrane brings these proteins into proximity and facilitates phosphorylation of Akt by PDK1. This phosphorylation stimulates the catalytic activity of Ak
- p70: levels 0-2. RPS6KB1 = ribosomal protein S6 kinase, 70kDa, polypeptide 1 RPS6KB2 = ribosomal protein S6 kinase, 70kDa, polypeptide 2  VARIABLE: p70 (any isoform) phosphorylation level  PDK1 is a PI3K target, leading to activation of p70 (through phosphorylation) and subsequent cell growth. PMID:12040186  p70 activation requires both ERK cascade and PI3K/AKT cascade, at least in some cell types. PMID:11940578, PMID:10601235, PMID:11431469
- ERK: levels 0-2. MAPK1 = mitogen-activated protein kinase 1 MAPK3 = mitogen-activated protein kinase 3  VARIABLE: ERK (any isoform) phosphorylation level  Once activated, Raf family members are capable of initiating the phosphorylation cascade, whereby Raf activates MEK, and MEK in turn activates ERK. PMID:17496910  Spry is induced by activated ERK, through phosphorylation on Tyr55. PMID:15173823  Caspase 9 is efficiently phosphorylated on Thr125 by ERK in vitro, suggesting that it is targeted directly by ERK in vivo. This is one of the ways ERK plays its anti-apoptotic role. PMID:12792650  MSK1 and MSK2 are p
- Proliferation: levels 0-2. Proliferation  VARIABLE: proliferation enablement  Proliferation is an output variable of the model.  Modelling hypotheses: proliferation is supposed to be enabled when both MYC and p70 are activated, and p21 (CDK inhibitor) is inactive  PDK1 is a PI3K target, leading to activation of p70 and subsequent cell growth. PMID:12040186  MYC contributes to E2F-induced cell cycle progression. PMID:11805123  Cell growth arrest is induced through cyclin-dependent kinase inhibitor p21 WAF1/CIP1. PMID:8614832
- MEK1_2: levels 0-2. MAP2K1 = mitogen-activated protein kinase kinase 1 MAP2K2 = mitogen-activated protein kinase kinase 2  VARIABLE: MEK (any isoform) phosphorylation level  Once activated, Raf family members are capable of initiating the phosphorylation cascade, whereby Raf activates MEK, and MEK in turn activates ERK. PMID:17496910  MEK is continuously dephosphorylated by PP2A (PPP2CA), whose activity is stimulated by p38: p38 activity increases the physical association between PP2A and MEK/ERK complex. AP-1 mediated gene expression inhibits ERK phosphorylation. PMID:18039929
- BRAF: levels 0-1. RAF1 = v-raf-1 murine leukemia viral oncogene homolog 1 BRAF = v-raf murine sarcoma viral oncogene homolog B1 ARAF = v-raf murine sarcoma 3611 viral oncogene homolog  VARIABLE: RAF (any isoform) phosphorylation  Once activated, Raf family members are capable of initiating the phosphorylation cascade, whereby Raf activates MEK, and MEK in turn activates ERK. PMID:17496910  PKCalpha directly phosphorylates and activates Raf-1. PMID:8321321  Activated Ras recruits cytoplasmic Raf (MAPKKK) for activation. There are three mammalian serine/threonine Raf kinases: A-Raf, B-Raf, and Raf-1 (also known a
- RAS: levels 0-1. HRAS = v-Ha-ras Harvey rat sarcoma viral oncogene homolog KRAS = v-Ki-ras2 Kirsten rat sarcoma viral oncogene homolog NRAS = neuroblastoma RAS viral (v-ras) oncogene homolog  VARIABLE: RAS (any isoform) phosphorylation level  Grb2 molecules recruit the nucleotide exchange factor SOS, leading to the activation of the Ras-MAPK signaling cascade. Most of the signals activating the ERK pathway are initiated through receptor-mediated activation of the small G-protein, Ras. Ras is a membrane-bound protein activated through the exchange of bound GDP to GTP. The process of activating Ras thereby requi
- SOS: levels 0-1. SOS1 = son of sevenless homolog 1 (Drosophila) SOS2 = son of sevenless homolog 2 (Drosophila)  VARIABLE: SOS (any isoform) recruitment by GRB2  Sos is recruited from the cytosol to the plasma membrane as a result of its constitutive interaction with Grb2. It is in an autoinhibited state. PMID:17496910  The signaling pathways activated by FGFRs substantially overlap with those activated by EGFRs. Grb2 molecules bound to FRS2 recruit the nucleotide exchange factor SOS, leading to the activation of the Ras-MAPK signaling cascade. The process of activating Ras requires the recruitment of proteins
- GRB2: levels 0-1. GRB2 = growth factor receptor-bound protein 2  VARIABLE: GRB2 recruitment by activated RTKs  Grb2 is an adaptor protein, normally present in cytosol. It is recruited to the plasma membrane by activated RTKs. Sos is recruited from the cytosol to the plasma membrane as a result of its constitutive interaction with Grb2. It is in an autoinhibited state. PMID:17496910  The signaling pathways activated by FGFRs substantially overlap with those activated by EGFRs. Grb2 molecules recruit the nucleotide exchange factor SOS, leading to the activation of the Ras-MAPK signaling cascade. Grb2 recruits the
- SPRY: levels 0-1. SPRY2 = sprouty homolog 2 (Drosophila)  VARIABLE: SPRY2 phosphorylation level  Spry is induced by activated ERK, through phosphorylation on Tyr55. It positively regulates EGFR signalling by sequestering Cbl, whereas it negatively regulates FGFR signalling by sequestering Grb2 from FSR2. PMID:15173823
- PI3K: levels 0-1. PIK3CA = phosphoinositide-3-kinase, catalytic, alpha polypeptide  VARIABLE: PI3K activation level  Grb2 recruits the docking protein Gab1, which is tyrosine phosphorylated by FGFR, leading to recruitment and activation of the PI3K-Akt cell survival pathway. EGF stimulates a cell survival pathway mediated by phosphoinositide 3-kinase (PI3K) and the protein kinase Akt by an indirect mechanism in which tyrosine phosphorylation of the docking protein Gab1 or ErbB3 by EGFR leads to recruitment and activation of PI3K. PMID:15567848  Recruitment and activation of PI 3-kinase by Gab1 results in a posi
- GAB1: levels 0-1. GAB1 = GRB2-associated binding protein 1  VARIABLE: GAB1 phosphorylation level  Grb2 recruits the docking protein Gab1, which is tyrosine phosphorylated by EGFR or FGFR, leading to recruitment and activation of the PI3K-Akt cell survival pathway. PMID:15567848  Recruitment of PI 3-kinase by Gab1 results in a positive-feedback loop mediated by binding of the PH domain of Gab1 to the product of PI3-kinase activation, phosphatidylinositol-3,4,5-triphosphate. PMID:15199124
- EGF: levels 0-1; fixed. Model input  VARIABLE: any stimulus able to induce EGFR activation
- EGFR: levels 0-1. EGFR = epidermal growth factor receptor  VARIABLE: EGFR activation level  The ubiquitin ligase Cbl interacts with EGFR directly and indirectly through Grb2, promoting ubiquitination and degradation of EGFR PMID:15567848  Spry is induced by activated ERK. It positively regulates EGFR signalling by sequestering Cbl (positive feedback in the model, from Spry to EGFR), whereas it negatively regulates FGFR signalling by sequestering Grb2 from FSR2 (negative feedback in the model, from Spry to FSR2). PMID:15173823  PKC may cause phosphorylation of EGFR, leading to a decrease in its activity. PMID:63
- HGF: levels 0-1; fixed
- MET: levels 0-1
- CRAF: levels 0-1
- FGF: levels 0-1; fixed. Model input  VARIABLE: any stimulus able to induce FGFR3 activation
- FGFR2: levels 0-1. FGFR3 = fibroblast growth factor receptor 3  VARIABLE: FGFR3 activation level  Grb2, bound to Cbl, does not interact directly with FGFR but, rather, binds to tyrosine-phosphorylated FRS2, promoting ubiquitination and degradation of FRS2 and FGFR PMID:15567848  FGF stimulation leads to phosphorylation of Shp2 on a tyrosine residue that forms a complex with an additional molecule of Grb2. Grb2/Sos complexes are thus recruited directly and indirectly via Shp2 upon tyrosine phosphorylation of FRS2a in response to growth factor stimulation. PMID:11447289  Binding of FGF to FGFR leads to tyrosine ph
- FRS2: levels 0-1. FRS2 = fibroblast growth factor receptor substrate 2  VARIABLE: FRS2 phosphorylation level  FGF stimulation leads to phosphorylation of Shp2 on a tyrosine residue that forms a complex with an additional molecule of Grb2. Grb2/Sos complexes are thus recruited directly and indirectly via Shp2 upon tyrosine phosphorylation of FRS2a in response to growth factor stimulation. PMID:11447289  Spry is induced by activated ERK. It positively regulates EGFR signalling by sequestering Cbl (positive feedback in the model, from Spry to EGFR), whereas it negatively regulates FGFR signalling by sequestering G
- TSC2: levels 0-1
- mTOR: levels 0-1
- RHEB: levels 0-1
- SOX10: levels 0-1; fixed
- pSOX10: levels 0-1
- FOXD3: levels 0-1
- ERBB3: levels 0-1
- ERBB2: levels 0-1
- p53: levels 0-1. TP53 = tumor protein p53  VARIABLE: p53 phosphorylation level  ATM phosphorylates p53 at ser15 and stabilize it. PMID:15140942  Activated p38 phosphorylates p53 at several residues, including Ser33, and thereby increases the transcriptional activity of p53. Activated p53 then induces apoptosis in cells that have suffered extensive DNA damage. When the intensity of the damage is moderate, however, the cell can repair the damage and escape apoptotic cell death by down-regulating p38-p53 signaling. Under these conditions, p53-induced Wip1 phosphatase interacts with activated p38 and selectively d
- ATM: levels 0-1; fixed. ATM = ataxia telangiectasia mutated  VARIABLE: ATM phosphorylation level  ATM autophosphorylates itself at serine 1981 in response to DNA damage and some other cellular stresses. PMID:18235226  Ataxia telangiectasia mutated (ATM) is activated in response to DNA damage and directly phosphorylates TAOK. PMID:18855897  ATM phosphorylates p53 at ser15 and stabilize it. PMID:15140942
- p21: levels 0-1. CDKN1A = cyclin-dependent kinase inhibitor 1A (p21, Cip1)  VARIABLE: p21 activation level  p21 is a direct substrate of AKT and this may regulate the subcellular localisation of p21. Phosphorylation of p21 by AKT correlated with its exit from the nucleus and with increased cell cycle progression. PMID:11882383  p21 is transcriptionally induced by the p53 protein. p21 is a CDK inhibitor. PMID:17158541  Cell growth arrest is induced through cyclin-dependent kinase inhibitor p21 WAF1/CIP1. PMID:8614832
- MDM2: levels 0-1

Logical rules
- PTEN: level 1 if p53; otherwise 0
   inputs: p53 (activates)
   PMID 12217521
- AKT: level 1 if PDK1; otherwise 0
   inputs: PDK1 (activates)
   PMID 15567848, PMID 12040186, PMID 11882383, PMID 10869359, PMID 11850850, PMID 12217521
- PDK1: level 1 if PI3K; otherwise 0
   inputs: PI3K (activates)
   PMID 12040186
- p70: level 2 if PDK1 and mTOR; level 1 if (PDK1 or mTOR) and not (mTOR and PDK1); otherwise 0
   inputs: PDK1 (activates), mTOR (activates)
   PMID 12040186, PMID 11940578, PMID 10601235, PMID 11431469
- ERK: level 2 if MEK1_2:2; level 1 if MEK1_2:1 and not MEK1_2:2; otherwise 0
   inputs: MEK1_2 (regulates)
   PMID 17496910, PMID 18039929, PMID 15173823, PMID 12792650, PMID 15187187, PMID 15239952
- Proliferation: level 2 if (ERK:1 or ERK:2) and p70:2 and not p21; level 1 if ((ERK:1 and p70:1) or ERK:2) and not ((ERK:1 or ERK:2) and p70:2) and not p21; otherwise 0
   inputs: p21 (inhibits), p70 (regulates), ERK (regulates)
   PMID 12040186, PMID 11805123, PMID 8614832
- MEK1_2: level 2 if BRAF; level 1 if CRAF and not BRAF; otherwise 0
   inputs: BRAF (activates), CRAF (activates)
   PMID 17496910, PMID 18039929
- BRAF: level 1 if RAS and not AKT; otherwise 0
   inputs: RAS (activates), AKT (inhibits)
   PMID 17496910, PMID 8321321, PMID 18039929, PMID 19933846
- RAS: level 1 if SOS; otherwise 0
   inputs: SOS (activates)
   PMID 18039929, PMID 11274345, PMID 21779497, PMID 16488589
- SOS: level 1 if GRB2 and not SPRY; otherwise 0
   inputs: GRB2 (activates), SPRY (inhibits)
   PMID 17496910, PMID 18039929, PMID 21779497, PMID 9242373
- GRB2: level 1 if (EGFR or MET or ERBB3 or FRS2) and not SPRY; otherwise 0
   inputs: SPRY (inhibits), MET (activates), FRS2 (activates), ERBB3 (activates), EGFR (activates)
   PMID 17496910, PMID 15567848, PMID 11997436, PMID 17673906, PMID 11447289
- SPRY: level 1 if ERK; otherwise 0
   inputs: ERK (activates)
   PMID 15173823
- PI3K: level 1 if ((RAS and SOS) or GAB1 or ERBB3) and not PTEN; otherwise 0
   inputs: RAS (activates), GAB1 (activates), PTEN (inhibits), ERBB3 (activates), SOS (activates)
   PMID 15567848, PMID 15199124, PMID 21779497
- GAB1: level 1 if (EGFR and GRB2 and not ERK) or MET; otherwise 0
   inputs: ERK (inhibits), GRB2 (activates), MET (activates), EGFR (activates)
   PMID 15567848, PMID 15199124
- EGFR: level 1 if EGF and not FOXD3 and not ERK; otherwise 0
   inputs: EGF (activates), ERK (inhibits), FOXD3 (inhibits)
   PMID 15567848, PMID 15173823, PMID 6321473, PMID 17496910, PMID 2472219
- MET: level 1 if HGF; otherwise 0
   inputs: HGF (activates)
- CRAF: level 1 if RAS; otherwise 0
   inputs: RAS (activates)
- FGFR2: level 1 if FGF; otherwise 0
   inputs: FGF (activates)
   PMID 15567848, PMID 11447289, PMID 1656221, PMID 9694798, PMID 8622701, PMID 14699054
- FRS2: level 1 if FGFR2; otherwise 0
   inputs: FGFR2 (activates)
   PMID 11447289, PMID 15173823, PMID 11997436
- TSC2: level 1 if not AKT; otherwise 0
   inputs: AKT (inhibits)
- mTOR: level 1 if RHEB; otherwise 0
   inputs: RHEB (activates)
- RHEB: level 1 if not TSC2; otherwise 0
   inputs: TSC2 (inhibits)
- pSOX10: level 1 if SOX10 and ERK; otherwise 0
   inputs: ERK (activates), SOX10 (activates)
- FOXD3: level 1 if SOX10 and not pSOX10; otherwise 0
   inputs: pSOX10 (inhibits), SOX10 (activates)
- ERBB3: level 1 if FOXD3 and ERBB2; level 1 if active inputs are exactly {FOXD3}; otherwise 0
   inputs: ERBB2 (activates), FOXD3 (activates)
- ERBB2: level 1 if EGFR; otherwise 0
   inputs: EGFR (activates)
- p53: level 1 if ATM and not MDM2; otherwise 0
   inputs: ATM (activates), MDM2 (inhibits)
   PMID 15140942, PMID 21614932, PMID 17158541, PMID 11274345, PMID 19641508, PMID 12217521
- p21: level 1 if p53 and not AKT; otherwise 0
   inputs: p53 (activates), AKT (inhibits)
   PMID 11882383, PMID 17158541, PMID 8614832
- MDM2: level 1 if (AKT or p53) and not ATM; otherwise 0
   inputs: ATM (inhibits), p53 (activates), AKT (activates)

This is BRAF_M2M2 (GINsim logical model, repository JonasBeal/PROFILE_BRAF_Model).